A KEGG ortholog group

Pathways
* Alzheimer disease (map05010)
* Parkinson disease (map05012)

Functional classification
* KEGG Orthology (KO) > Brite Hierarchies > Protein families: signaling and cellular processes > Transporters
* Transporters > Solute carrier family (SLC) > SLC39: Metal ion transporter

This ortholog is solute carrier family 39 (zinc transporter), member 1/2/3.
KEGG ortholog K14709
Symbol: SLC39A1_2_3, ZIP1_2_3

Genes in model organisms
* Homo sapiens (human): SLC39A1, SLC39A3, SLC39A2
* Mus musculus (house mouse): Slc39a3, Slc39a2, Slc39a1
* Drosophila melanogaster (fruit fly): Zip88E, Zip89B, Zip42C.1, 2R:complement(6718196..>6719533) Zip42C.2
* Caenorhabditis elegans (nematode): zipt-2.1, zipt-2.2, zipt-1, zipt-2.4, zipt-2.3
* Saccharomyces cerevisiae (budding yeast): ZRT1, ZRT2
* Arabidopsis thaliana (thale cress): ZIP5, ZIP4, ZIP10, ZIP11, IRT3, ZIP7, ZIP6, ZIP3, ZIP1, IRT2, IRT1, ZIP9, ZIP2, ZIP12
* Rattus norvegicus (rat): Slc39a2, Slc39a3, Slc39a1
* Danio rerio (zebrafish): slc39a1, slc39a3
* Schizosaccharomyces pombe (fission yeast): zrt1
* Oryza sativa japonica (Japanese rice): OsZIP1, OsZIP2, IRT2, IRT1, OsJ_16134, OsJ_17459, OsZIP9, OsZIP5, OsJ_23626, OsZIP4, OsZIP10

Cross-references
* GO: 0005385
* TC: 2.A.5.1 2.A.5.3 2.A.5.6

References
* Lioumi M et al. Isolation and characterization of human and mouse ZIRTL, a member of the IRT1 family of transporters, mapping within the epidermal differentiation complex. Genomics 62:272-80 (1999) doi:10.1006/geno.1999.5993
* Gaither LA and Eide DJ. Functional expression of the human hZIP2 zinc transporter. J Biol Chem 275:5560-4 (2000) doi:10.1074/jbc.275.8.5560
* Dufner-Beattie J et al. Structure, function, and regulation of a subfamily of mouse zinc transporter genes. J Biol Chem 278:50142-50 (2003) doi:10.1074/jbc.M304163200
